Interactions between immune cells and microRNAs in tumor microenvironment
Homo sapiens pathway, WikiPathways WP4559
Classified as: natural T-regulatory cell; cancer; professional antigen presenting cell; immune response pathway; natural killer cell; T cell; antigen processing and presentation pathway; neoplastic cell; lymphocyte; macrophage

The interplay between immune cells and microRNAs in the tumor microenvironment (TME). MRX34 and MRG‐106 (cobomarsen) are miRNA therapeutic agents.
Adapted from figure 1 in Cortez et al.

Interactions (the order is not curated; it follows the arrows of the diagram):
1. MIR155 [t cell] -| IFN-a/b Signaling [t cell]
2. MIR155 [t cell] -| SOCS1 [t cell]
3. SOCS1 [t cell] -| (IL2RA, IL2RB, IL2RG)
4. (TLR4, IRAK4, TRAF6) -> MIR21 [macrophage]
5. (TLR4, IRAK4, TRAF6) -> (NFKB1, NFKB2)
6. MIR21 [macrophage] -| STAT3 [macrophage]
7. (NFKB1, NFKB2) -| (MIR24-2, MIR23A, MIR27A)
8. LPS binds TLR4 [macrophage]
9. (MIR138-1, MIR138-2) -| CTLA4 [t cell]
10. (MIR138-1, MIR138-2) -| PDCD1 [t cell]
11. CTLA4 [t cell] binds CD80
12. CTLA4 [t cell] binds CD86
13. MIR146A [macrophage] -| TRAF6 [macrophage]
14. STAT6 [macrophage] -> (MIR24-2, MIR23A, MIR27A)
15. IL4 binds IL4R [macrophage]
16. MRX34 -> MIR34A [cancer cell]
17. MIR34A [cancer cell] -| CD274 [cancer cell]
18. MIR34A [cancer cell] -| CCL2 [cancer cell]
19. CD274 [cancer cell] binds PDCD1 [t cell]
20. CCL2 [cancer cell] -> CCL2
21. MHC binds (TRA, TRB)
22. MIR21 [cancer cell] -| PIAS3 [cancer cell]
23. PIAS3 [cancer cell] -| STAT3 [cancer cell]
24. STAT3 [cancer cell] -| (CCL5, CXCL10)
25. (CCL5, CXCL10) -> (CCL5, CXCL10)
26. (CCL5, CXCL10) -> Lymphocyte
27. Lymphocyte => Regulatory T cell (dashed line)
28. Regulatory T cell -> EV (MIRLET7D)
29. EV (MIRLET7D) -| Th1 cell
30. (MIR138-1, MIR138-2) -| CD274 [cancer cell]
31. Cancer cell -> EV (MIR212, MIR203A, MIR203B)
32. Cancer cell -> EV (MIR24-1, MIR24-2, MIR214)
33. Cancer cell -> EV (MIR21, MIR29A)
34. Cancer cell -> EV (MIR210, MIR23A)
35. EV (MIR212, MIR203A, MIR203B) -> APC
36. EV (MIR24-1, MIR24-2, MIR214) -> Lymphocyte
37. EV (MIR21, MIR29A) -> (TLR7, TLR8)
38. (TLR7, TLR8) -> (NFKB1, NFKB2)
39. EV (MIR210, MIR23A) -| NK
40. MRG-106 (cobomarsen) -| MIR155 [cancer cell]
41. (TGFB1, TGFB2, TGFB3) binds TGFBR2 [cancer cell]
42. TGFBR2 [cancer cell] -| MIR34A [cancer cell]

Genes and proteins (50): MIR155, TLR4, TRA, TGFBR2, SOCS1, IL2RA, CTLA4, CD80, CD86, MIR138-1, MIR138-2, PDCD1, MIR212, MIR203A, MIR203B, MIR34A, CD274, MIR200A, MIR200B, MIR200C, MIR21, PIAS3, STAT3, CCL5, CXCL10, CCL2, TGFB1, TGFB2, TGFB3, IL2RB, IL2RG, TRB, MIR24-1, MIR24-2, MIR214, MIRLET7D, MIR210, MIR23A, MIR29A, IRAK4, TRAF6, MIR27A, STAT6, MIR146A, TLR7, TLR8, NFKB1, NFKB2, IL4, IL4R

Metabolites: MRX34, LPS, MRG-106 (cobomarsen)

Diagram labels: Macrophage; T cell
References:
- Cortez MA et al. (2019) Role of miRNAs in immune responses and immunotherapy in cancer. Genes Chromosomes Cancer. PMID 30578699